EC 3.4.24.23: matrilysin (BRENDA) (part 7 of 10)
Variants in Homo sapiens: E198A (site-directed mutagenesis) [Cha 1997]; E198C (site-directed mutagenesis) [Cha 1997]; E198D (site-directed mutagenesis) [Cha 1997]; E198Q (site-directed mutagenesis) [Cha 1997]; induction of specific natural killer cells using monocyte-derived dendritic cells electroporated with MMP-7-mRNA. The induced CTLs elicit an antigen-specific and HLA-restricted cytolytic activity against tumor cells endogenously expressing the MMP-7 protein. MMP-7-specific natural killer cells could be induced using peripheral blood mononuclear cells from a patient with acute lymphoblastic leukemia capable of recognizing the autologous leukemic blasts while sparing nonmalignant cells [Yokoyama 2008]; allergen-challenged Mmp7-/- mice show less airway hyperreactivity and production of allergic inflammatory cytokines and higher expression of retinal dehydrogenase 1. Inhibition of retinal dehydrogenase 1 restores the asthma phenotype of Mmp7-/- mice and inhibits the responses of lung regulatory T cells, whereas exogenous administration of retinoic acid attenuates the asthma phenotype, overview [Goswami 2009]; matrilysin-1 suppression by siRNA [Wang 2009a]; host MMP-7 contributes to mammary tumor growth in the bone microenvironment after injection of human tumor cells into tibias of mice [Thiolloy 2009]; MMP-7 knockout or inhibition retards cleavage of N-cadherin and vascular smooth muscle cell apoptosis, overview [Williams 2010]; MMP-7 polymorphisms increase the risk for endometrial cancer in women over 50. The frequencies of MMP-7 -181 G/G and A/G genotypes are found to be significantly higher in cancer patients compared with healthy controls [Yi 2010]; genotype and allele frequencies of transforming growth factor-B1, TGF-B1, and MMP-7 polymorphisms do not differ between patients with Helicobacter pylori-associated gastric precancerous lesions and control persons, overview. But CagA-positive patients carrying MMP-7 -181 G allele have a risk for lymphoid follicle formation. Thus, the present study reveal significant association of functional MMP-7 and TGF-B1 gene variants toward susceptibility to Helicobacter pylori-induced precancerous gastric lesions [Achyut 2009]; A15T (a naturally occuring polymorphism, not involved in liver cirrhosis) [Hung 2009]; G137D (a naturally occuring polymorphism, the Asp137 genetic variant of MMP-7 is susceptible to liver cirrhosis, MMP-7 D137 shows an increased level in its distribution to the plasma membrane of HSCs and an enhanced ability on cell migration, overview. It converts to its active form in specific microdomains) [Hung 2009]
Variants in Homo sapiens: R77H (a naturally occuring polymorphism, not involved in liver cirrhosis) [Hung 2009]; V470M (a naturally occuring polymorphism, not involved in liver cirrhosis) [Hung 2009]; a form of MMP-7 containing an Glu to Gln mutation in the catalytic domain is catalytically inactive [Wilson 2009]; MMP-7 inhibition by siRNA transfection [Oka 2009]; determination of MMP-7 181A/G polymorphisms involved in colorectal cancer, the MMP-3 5A allele is involved in the progression of adenoma to cancer, overview [Ohtani 2009]; overexpression of MMP-7, and knocked-down using small inhibitory RNAs [Choi 2012]; Y193F (site-directed mutagenesis, the mutant shows no pH-dependence shift, as does mutants Y219X) [Muta 2011]; Y216F (site-directed mutagenesis, the mutant shows no pH-dependence shift, as does mutants Y219X) [Muta 2011]; Y219A (site-directed mutagenesis, the mutant variant retains its catalytic activity, but exhibits narrower pH-dependence than the wild-type MMP-7) [Muta 2011]; Y219C (site-directed mutagenesis, the mutant variant retains its catalytic activity, but exhibits narrower pH-dependence than the wild-type MMP-7) [Muta 2011]; Y219D (site-directed mutagenesis, the mutant variant retains its catalytic activity, but exhibits narrower pH-dependence than the wild-type MMP-7) [Muta 2011]; Y219F (site-directed mutagenesis, the mutant variant retains its catalytic activity, but exhibits narrower pH-dependence than the wild-type MMP-7) [Muta 2011]; Y219S (site-directed mutagenesis, the mutant variant retains its catalytic activity, but exhibits narrower pH-dependence than the wild-type MMP-7) [Muta 2011]; MMP-7 tethered to cancer cell surface via cholesterol sulfate degrades fibronectin and laminin-332 coated on a culture plate [Yamamoto 2010]; shRNA interfering MMP7 downregulates MMP [Xiao 2016]; generation of mutant MMP-7(29,33,51,55/M2)DELTAC3, a variant of MMP-7 lacking affinity for cell surface cholesterol sulfate (CS) [Ishikawa 2017]; MMP-7 siRNA-mediated knockdown and immunoneutralization of MMP-7 in OE33 cells causes increased migration and invasion in response to conditioned media of myofibroblasts [Garalla 2018]; generation of MMP-7 pro-domain mutants lacking the N-terminal linker of the pro-domain (DELTAN, residues 9-79), the C-terminal linker (DELTAC, residues 1-73), or both (DELTANC, residues 9-73), secondary structure homology modeling analysis. Mutant DELTANC retains the triple alpha-helical structure [Jang 2019]
Subunits in Homo sapiens: x * 19000, human, active form, SDS-PAGE under reducing condition [Crabbe 1992]; x * 28000, human, proenzyme, SDS-PAGE under reducing condition [Crabbe 1992]; enzyme binds to cholesterol sulfate on cell surface. Treatment of colon cancer cells with beta-cyclodextrin significantly reduces both enzyme binding to cell surface and enzyme-dependent proteolysis and cell aggregation [Yamamoto 2006]; bipolar distribution of the electrostatic surface potentials on the crystallographic structure of MMP-7, overview [Ganguly 2007]; MMP7 structure anaylsis by dynamic light scattering, MALDI-TOF mass spectrometry, and NMR [Ou 2006]; MMP-7 possesses hydrophobic surface areas around the catalytic site, PDB code 2DDY [Park 2010]; MMP-7 consists of of two domains, a pro-peptide domain and a catalytic domain [Zohny 2009]
Molecular weight in Homo sapiens: human enzyme expressed in COS cells as a latent form which undergoes autocleavage in presence of 4-aminophenylmercuric acetate to a 21000 MW and a 19000 MW active forms [Quantin 1989]; 19000 Da (x * 19000, human, active form, SDS-PAGE under reducing condition) [Crabbe 1992]; 28000 Da (x * 28000, human, proenzyme, SDS-PAGE under reducing condition) [Crabbe 1992]; 19000 Da (mature form) [Inouye 2000]; 28000 Da (proform) [Inouye 2000]
pH optimum in Homo sapiens: 6.5 (2,4-dinitrophenyl-Pro-Leu-Gly-Leu-Trp-Ala-D-Arg) [Crabbe 1992]; 7.5 [Cha 1997]; upon nitration of 4 or 5 Tyr residues, activity at pH 7 decreases significantly, while that at pH 7-10 is unchanged, leading to anomalous pH-dependence with an additional third pKa-value at 6.2-6.4 [Muta 2005]; 7.4 (assay at) [Remy 2006, Miyamoto 2007, Berton 2007, Gorodeski 2007, Galewska 2010, Ra 2009, Wilson 2009, Ishikawa 2017, Jang 2019]; 7.5 (assay at) [Szklarczyk 2007, Park 2010, Choi 2012, Muta 2010, Muta 2011, Yamamoto 2010, Samukange 2014, Li 2015]; 7-8.5 (assay at) [Miyake 2011]; the pKe1 and pKe2 values of Y193F are 4.4 and 9.8, respectively, and those of Y216F are 4.3 and 9.8, respectively, both of which are the same as those of the wild-type enzyme with 4.2 and 9.7, respectively [Muta 2011]; 7.5-8 (assay at) [Yamamoto 2014]
pH range in Homo sapiens: 4.5-8.5 (4.5: about 40% of activity maximum, 8.5: about 65% of activity maximum, 2,4-dinitrophenyl-Pro-Leu-Gly-Leu-Trp-Ala-D-Arg) [Crabbe 1992]; 4.5-9.5 [Cha 1997]; 4-10 [Oneda 2001]; 5-9 (maximal activity range of wild-type enzyme, and mutants Y193F and Y216F) [Muta 2011]
Temperature optimum in Homo sapiens: 37 °C (assay at) [Remy 2006, Miyamoto 2007, Berton 2007, Gorodeski 2007, Williams 2010, Galewska 2010, Ra 2009, Wilson 2009, Choi 2012, Yamamoto 2010, Keles 2014, Ishikawa 2017, Li 2015, Jang 2019]; 25 °C (assay at) [Park 2010, Muta 2010, Miyake 2011, Muta 2011, Samukange 2014]; 25-37 °C (assay at) [Yamamoto 2014]
Temperature range in Homo sapiens: 37-55 °C [Inouye 2000]; 20-37 °C [Oneda 2000]
Thermal stability in Homo sapiens: 4 °C (purified mutants are stable at) [Cha 1997]; 69-76 °C (50% of the activity is lost upon incubation at 69°C for 10 min, activity decreases to zero as temperature is raised to 76°C) [Inouye 2000]; in thermal incubation of the enzyme at 50-70°C, heparin increases the relative activity (the ratio of kcat/Km of MMP-7 with incubation to that without it), while cholesterol sulfate decreases the relative activity [Samukange 2014]; 50-60 °C (purified enzyme with or without heparin and cholesterol sulfate, 10 min, 10-40% activity remaining, overview) [Samukange 2014]; 70 °C (purified enzyme, inactivation within 10 min) [Samukange 2014]
Organic solvents in Homo sapiens: guanidine-HCl (half of inactivation induced at 0.8 M) [Inouye 2000]; urea (half of inactivation induced at 2 M urea) [Inouye 2000]
Crystal structure in Homo sapiens: recombinant enzyme [Windsor 1997]
Cloning in Homo sapiens: wild-type and mutant matrylysin cDNA in plasmid pUN121 expressed in Escherichia coli BL21(DE3) [Cha 1997]; catalytic domain expressed in Escherichia coli [Windsor 1997]; prepromatrliysin cDNA expressed in Escherichia coli [Inouye 2000]; recombinant pro-matrilysin [Oneda 2001]; active MMP-7 lacking the propeptide expressed in Escherichia coli BL21(DE3) [Yu 2000]; overexpression of MMP-7 in Escherichia coli strain BL21(DE3) [Ganguly 2007]; DNA and amino acid sequence determination, overexpression in Escherichia coli strain BL21(DE3) in inclusion bodies [Ou 2006]; semi- and quantitative MMP-7 expression analysis in SW620 cells [Dunn 2009]; MMP-7 genotyping, overview [Yi 2010]; MMP-7 genotyping [Achyut 2009, Ohtani 2009]; MMP-7 genotyping in healthy persons and liver cirrhosis patients, overview [Hung 2009]; quantitative real-time RT-PCR analysis of MMP-7 in different endometriosis samples [Matsuzaki 2010]; expression of wild-type and mutant matrilysins in Escherichia coli strain BL21 in inclusion bodies [Ra 2009]; expression analysis [Kaner 2009]; expression in Escherichia coli strain BL21(DE3) in inclusion bodies [Muta 2010]; expression in Escherichia coli [Miyake 2011]; recombinant expression of the enzyme in Escherichia coli strain BL21(DE3) in inclusion bodies [Samukange 2014]; quantitative real time PCR enzyme expression analysis [Keles 2014]; gene MMP7, quantitative real-time PCR enzyme expression analysis [Xiao 2016]; gene MMP7, enzyme expression analysis [Nukuda 2015]; gene MMP7, quantitative real-time PCR enzyme expression and analysis [Garalla 2018]; recombinant expression of wild-type full-length, and deletion mutants, as well as isolated MMP-7 pro-domain as His-tagged proteins [Jang 2019]
Purification in Homo sapiens: inactive zymogen is activated: by 4-aminophenylmercuric acetate, yielding an intermediate form of 21000 MW and an active species of 19000 MW, by stromelysin 1 in a single-step mechanism [Imai 1995]; latent precursor purified from transfected mouse myeloma cell conditioned medium, activation by 4-aminophenylmercuric acetate, trypsin and incubation at elevated temperatures [Crabbe 1992]; fusion protein of glutathione S-transferase and human promatrilysin expressed in Escherichia coli, further activation to matrilysin [Soler 1995]; recombinant enzyme [Yu 2000]; recombinant enzyme from Escherichia coli strain BL21(DE3) inclusion bodies, after solubilization and refolding, by gel filtration [Ou 2006]; recombinant wild-type and mutant matrilysins, after solubilization from Escherichia coli strain BL21 inclusion bodies, by cation exchange chromatography and gel filtration [Ra 2009]; recombinant enzyme from Escherichia coli [Miyake 2011]; recombinant solubilized and refolded enzyme from Escherichia coli strain BL21(DE3) inclusion bodies by ammonium sulfate fractionation and heparin affinity chromatography [Samukange 2014]; recombinant His-tagged wild-type full-length, His-tagged deletion mutants, and His-tagged MMP-7 pro-domain by nickel affinity chromatography [Jang 2019]
Renaturation in Homo sapiens: recombinant enzyme from Escherichia coli strain BL21(DE3) inclusion bodies through solubilization by 8 M urea, followed by anion exchange chromatography and dilution to 6 M urea, refolding in 6 M urea, 20 mM Tris-HCl, 10 mM CaCl2, and 100 mM NaCl, pH 7.5, after refolding dialysis in the same buffer with 10 mM ZnCl2, ultrafiltration, overview [Ou 2006]; recombinant wild-type and mutant matrilysins from Escherichia coli strain BL21 inclusion bodies dialyzed in 8 M urea containing 50 mM Tris, pH 7.4, 50 mM NaCl, 10 mM CaCl2, 0.1 mM zinc acetate, 0.05% Brij-35, 0.02% NaN3, and 0.01% Triton X-100, followed by gel filtration [Ra 2009]; recombinant MMP-7 from Escherichia coli strain BL21(DE3) inclusion bodies, solubilization and refolding at 1 M L-arginine [Muta 2010]; recombinant enzyme, solubilization from Escherichia coli strain BL21(DE3) inclusion bodies by 6 M guanidine HCl, and refolded with 1 M L-arginine [Samukange 2014]
Application in Homo sapiens: medicine (matrilysin is overexpressed in cancer cells of variuos organs including prostate, colorectum, brain, and stomach, important role in tumor invasion and metastasis) [Inouye 2000]; medicine (developing and searching for effective inhibitors of matrilysin for cancer diagnosis and therapy) [Oneda 2000]; medicine (development of effective inhibitors useful for cancer therapy) [Oneda 2001]; medicine (overexpression of enzyme correlates with breast cancer in vitro invasiveness, enzyme may promote invasion by increasing the secretion and activation of matrix metalloproteinases proMMP-2 and pro-MMP-9) [Wang 2006]; medicine (enzyme is involved in cell dissociation and the subsequent invasion of pancreatic cancer cells. It induces the disruption of tight junction structure and forms a positive feedback loop with activation of the epidermal growth factor receptor mediated MEK-ERK signalling pathway) [Tan 2005]; analysis (method to localize enzyme activity within tissues by selective degradation of crosslinked carboxymethylated transferrin on polyethylene films) [Nemori 2005]; pharmacology (MMP-7 is an important target for antimetastasis therapy of colorectal cancer because it is a strong proteolytic factor secreted from the cancer cell itself and it induces tumor angiogenesis) [Ichikawa 2006]; medicine (serum matrilysin level predicts recurrence in curatively resected colorectal cancer patients. Patients with matrilysin level higher than the median 4.3 ng/ml are more likely to relapse. Median time to progression in relapsed patients is 8 months if matrilysin is above 4.3 ng/ml and 18 months if matrilysin is below 4.3 ng/ml. Node-negative patients with low matrilysin level have a predicted probability of relapse-free survival at 4 years of 88%; if the matrilysin level is higher than the median value, this probability is 77%) [Martinez-Fernandez 2009]; medicine (induction of specific natural killer cells using monocyte-derived dendritic cells electroporated with MMP-7-mRNA. The induced CTLs elicit an antigen-specific and HLA-restricted cytolytic activity against tumor cells endogenously expressing the MMP-7 protein. MMP-7-specific natural killer cells could be induced using peripheral blood mononuclear cells from a patient with acute lymphoblastic leukemia capable of recognizing the autologous leukemic blasts while sparing nonmalignant cells) [Yokoyama 2008]; medicine (MMP-7 genetic polymorphisms are significant determinants of survival among Chinese women with breast cancer) [Beeghly-Fadiel 2009]
Application in Homo sapiens: medicine (among patients with pT3 rectosigmoid cancer, fortyfive percent of the rectosigmoid cancers show strong expression of MMP-7. Membranous or cytoplasmic beta-catenin expression is significantly related to E-cadherin and MMP-7 expression. No significant association is seen between E-cadherin, beta-catenin, or MMP-7 expression and some clinicopathologic features) [Dilek 2008]; diagnostics (associated expression of metalloproteinase-1, metalloproteinase-7 and VEGF in colorectal adenocarcinoma is related to the incidence of disease recurrence) [Gomes 2009]; diagnostics (high MMP-7 expression is associated with a worse overall survival of patients with acinic cell carcinoma, while low MMP-7 expression is associated with worse disease-specific survival of patients with acinic cell carcinoma) [Luukkaa 2010]; diagnostics (endometase is putative early biomarker for human carcinomas) [Park 2010]; diagnostics (the serum MMP-7 can be a diagnostic marker for cholangiocarcinoma, since its level is significantly higher in the patients with cholangiocarcinoma compared to benign biliary tract disease patients. The detection of the serum MMP-7 level is reasonably accurate in differentiating cholangiocarcinoma from benign biliary tract disease patients) [Leelawat 2009]; diagnostics (usefulness of the combination of fecal cyclooxygenase 2, COX-2, mRNA and MMP-7 mRNA assays as a marker of colorectal cancer, evaluation of the feces screening method, overview) [Takai 2009]; drug development (andrographolide is a chemotherapeutic agent due to its ability of inhibiting tumor cell proliferation and inflammation by e.g. supprressing MMP-7) [Shi 2009]; diagnostics (elevated MMP-7 levels correlate with lymph node invasion and can be predictive for a shorter survival of cancer patients of 2-5 years, elevations of MMP-7 serum levels in the Helicobacter pylori-infected gastric cancer patients can serve as potential biomarker to correlate with poor survival) [Yeh 2010]; diagnostics (preoperative circulating MMP-7 levels in serum samples of patients with clinically localized prostate cancer have prognostic value, elevated serum matrix metalloproteinase 7 levels predict poor prognosis after radical prostatectomy, overview) [Szarvas 2010]; diagnostics (MMP-7 immunohistochemistry may be a valuable aid for identification of the cell proliferation center in oral carcinoma in situ and dysplasia) [Tilakaratne 2009]; diagnostics (clinical utility of circulating MMP-7, CC chemokine ligand 18, and CC chemokine ligand 11 as markers for diagnosis of epithelial ovarian cancer, detection method validation, overview) [Zohny 2009]
Application in Homo sapiens: diagnostics (MMP-7 is a potential biomarker of intrinsic cisplatin sensitivity, ICS, which cisplatin treatment outcome in cancer therapy for advanced head and neck squamous cell carcinomas, overview) [Ansell 2009]; diagnostics (MMP-7 overexpression is an independent prognostic marker in gastric cancer) [Koskensalo 2010]; drug development (matrilysin is an ideal biological target to developl inhibitors because it is overexpressed in malignant tumour cells) [Liu 2013]; diagnostics (the enzyme is a potential marker for diagnosis of colorectal cancer) [Keles 2014]; diagnostics (matrix metalloproteinase 7 is a useful marker for 5-fluorouracil-based adjuvant chemotherapy in stage II and stage III colorectal cancer patients) [Huang 2014]; diagnostics (the enzyme MMP-7 may be a prognostic factor for disease-free survival in men with rectal cancer without distant metastasis) [Fuksiewicz 2015]; diagnostics (matrix metalloproteinase-7 (MMP-7) is an early and valuable biomarker for predicting severe acute kidney injury (AKI) and poor outcomes in patients after cardiac surgery) [Fu 2019]

References:
[Quantin 1989] Quantin, B.; Murphy, G.; Breathnach, R. Pump-1 cDNA codes for a protein with characteristics similar to those of classical collagenase family members (1989), Biochemistry, 28, 5327-5334.
[Imai 1995] Imai, K.; Yokohama, Y.; Nakanishi, I.; Ohuchi, E.; Fujii, Y.; Nakai, N.; Okada, Y. Matrix metalloproteinase 7 (matrilysin) from human rectal carcinoma cells. Activation of the precursor, interaction with other matrix metalloproteinases and enzymic properties (1995), J. Biol. Chem., 270, 6691-6697.
[Crabbe 1992] Crabbe, T.; Willenbrock, F.; Eaton, D.; Hynds, P.; Carne, A.F.; Murphy, G.; Docherty, A.J.P. Biochemical characterization of matrilysin. Activation conforms to the stepwise mechanisms proposed for other matrix metalloproteinases (1992), Biochemistry, 31, 8500-8507.
[Soler 1995] Soler, D.; Nomizu, T.; Brown, W.E.; Shibata, Y.; Auld, D.S. Matrilysin: expression, purification, and characterization (1995), J. Protein Chem., 14, 511-520.
[Cha 1997] Cha, J.; Auld, D.S. Site-directed mutagenesis of the active site glutamate in human matrilysin: Investigation of its role in catalysis (1997), Biochemistry, 36, 16019-16024.
[Windsor 1997] Windsor, L.J.; Steele, D.L.; LeBlanc, S.B.; Taylor, K.B. Catalytic domain comparisons of human fibroblast-type collagenase, stromelysin-1, and matrilysin (1997), Biochim. Biophys. Acta, 1334, 261-272.
[Inouye 2000] Inouye, K.; Tanaka, H.; Oneda, H. States of tryptophyl residues and stability of recombinant human matrix metalloproteinase 7 (matrilysin) as examined by fluorescence (2000), J. Biochem., 128, 363-369.
[Oneda 2000] Oneda, H.; Inouye, K. Effects of dimethyl sulfoxide, temperature, and sodium chloride on the activity of human matrix metalloproteinase 7 (matrilysin) (2000), J. Biochem., 128, 785-791.
[Oneda 2001] Oneda, H.; Inouye, K. Interactions of human matrix metalloproteinase 7 (matrilysin) with the inhibitors thiorphan and R-94138 (2001), J. Biochem., 129, 429-435.
[Yu 2000] Yu, W.H.; Woessner, J.F.Jr. Heparan sulfate proteoglycans as extracellular docking molecules for matrilysin (matrix metalloproteinase 7) (2000), J. Biol. Chem., 275, 4183-4191.
[Muta 2005] Muta, Y.; Oneda, H.; Inouye, K. Anomalous pH-dependence of the activity of human matrilysin (matrix metalloproteinase-7) as revealed by nitration and amination of its tyrosine residues (2005), Biochem. J., 386, 263-270.
[Wang 2006] Wang, F.; Reierstad, S.; Fishman, D.A. Matrilysin over-expression in MCF-7 cells enhances cellular invasiveness and pro-gelatinase activation (2006), Cancer Lett., 236, 292-301.
[Yamamoto 2006] Yamamoto, K.; Higashi, S.; Kioi, M.; Tsunezumi, J.; Honke, K.; Miyazaki, K. Binding of active matrilysin to cell surface cholesterol sulfate is essential for its membrane-associated proteolytic action and induction of homotypic cell adhesion (2006), J. Biol. Chem., 281, 9170-9180.
[Tan 2005] Tan, X.; Egami, H.; Abe, M.; Nozawa, F.; Hirota, M.; Ogawa, M. Involvement of MMP-7 in invasion of pancreatic cancer cells through activation of the EGFR mediated MEK-ERK signal transduction pathway (2005), J. Clin. Pathol., 58, 1242-1248.
[Nemori 2005] Nemori, R.; Yamamoto, M.; Kataoka, F.; Hashimoto, G.; Arakatsu, H.; Shiomi, T.; Okada, Y. Development of in situ zymography to localize active matrix metalloproteinase-7 (matrilysin-1) (2005), J. Histochem. Cytochem., 53, 1227-1234.
[Remy 2006] Remy, L.; Trespeuch, C.; Bachy, S.; Scoazec, J.Y.; Rousselle, P. Matrilysin 1 influences colon carcinoma cell migration by cleavage of the laminin-5 beta3 chain (2006), Cancer Res., 66, 11228-11237.
[Miyamoto 2007] Miyamoto, S.; Nakamura, M.; Yano, K.; Ishii, G.; Hasebe, T.; Endoh, Y.; Sangai, T.; Maeda, H.; Shi-Chuang, Z.; Chiba, T.; Ochiai, A. Matrix metalloproteinase-7 triggers the matricrine action of insulin-like growth factor-II via proteinase activity on insulin-like growth factor binding protein 2 in the extracellular matrix (2007), Cancer Sci., 98, 685-691.
[Berton 2007] Berton, A.; Selvais, C.; Lemoine, P.; Henriet, P.; Courtoy, P.J.; Marbaix, E.; Emonard, H. Binding of matrilysin-1 to human epithelial cells promotes its activity (2007), Cell. Mol. Life Sci., 64, 610-620.
[Gorodeski 2007] Gorodeski, G.I. Estrogen decrease in tight junctional resistance involves matrix-metalloproteinase-7-mediated remodeling of occludin (2007), Endocrinology, 148, 218-231.
[Ganguly 2007] Ganguly, B.; Banerjee, J.; Elegbede, A.I.; Klocke, D.J.; Mallik, S.; Srivastava, D.K. Intrinsic selectivity in binding of matrix metalloproteinase-7 to differently charged lipid membranes (2007), FEBS Lett., 581, 5723-5726.
[Szklarczyk 2007] Szklarczyk, A.; Conant, K.; Owens, D.F.; Ravin, R.; McKay, R.D.; Gerfen, C. Matrix metalloproteinase-7 modulates synaptic vesicle recycling and induces atrophy of neuronal synapses (2007), Neuroscience, 149, 87-98.
[Ichikawa 2006] Ichikawa, Y.; Ishikawa, T.; Momiyama, N.; Kamiyama, M.; Sakurada, H.; Matsuyama, R.; Hasegawa, S.; Chishima, T.; Hamaguchi, Y.; Fujii, S.; Saito, S.; Kubota, K.; Hasegawa, S.; Ike, H.; Oki, S.; Shimada, H. Matrilysin (MMP-7) degrades VE-cadherin and accelerates accumulation of beta-catenin in the nucleus of human umbilical vein endothelial cells (2006), Oncol. Rep., 15, 311-315.
[Ou 2006] Ou, L.; Ma, J.; Zheng, X.; Chen, X.; Li, G.; Wu, H. The expression and refolding of isotopically labeled recombinant matrilysin for NMR studies (2006), Protein Expr. Purif., 47, 367-373.
[Martinez-Fernandez 2009] Martinez-Fernandez, A.; Garcia-Albeniz, X.; Pineda, E.; Visa, L.; Gallego, R.; Codony-Servat, J.; Auge, J.M.; Longaron, R.; Gascon, P.; Lacy, A.; Castells, A.; Maurel, J. Serum matrilysin levels predict outcome in curatively resected colorectal cancer patients (2009), Ann. Surg. Oncol., 16, 1412-1420.
[Yokoyama 2008] Yokoyama, Y.; Gruenebach, F.; Schmidt, S.M.; Heine, A.; Haentschel, M.; Stevanovic, S.; Rammensee, H.G.; Brossart, P. Matrilysin (MMP-7) is a novel broadly expressed tumor antigen recognized by antigen-specific T cells (2008), Clin. Cancer Res., 14, 5503-5511.
[Beeghly-Fadiel 2009] Beeghly-Fadiel, A.; Shu, X.O.; Long, J.; Li, C.; Cai, Q.; Cai, H.; Gao, Y.T.; Zheng, W. Genetic polymorphisms in the MMP-7 gene and breast cancer survival (2009), Int. J. Cancer, 124, 208-214.
[Goswami 2009] Goswami, S.; Angkasekwinai, P.; Shan, M.; Greenlee, K.J.; Barranco, W.T.; Polikepahad, S.; Seryshev, A.; Song, L.Z.; Redding, D.; Singh, B.; Sur, S.; Woodruff, P.; Dong, C.; Corry, D.B.; Kheradmand, F. Divergent functions for airway epithelial matrix metalloproteinase 7 and retinoic acid in experimental asthma (2009), Nat. Immunol., 10, 496-503.
[Dilek 2008] Dilek, F.H.; Topak, N.; Aktepe, F.; Sahin, O.; Tuerel, K.S.; Sahin, D.A.; Dilek, O.N. E-cadherin, beta-catenin adhesion complex and relation to matrilysin expression in pT3 rectosigmoid cancers (2008), Pathol. Res. Pract., 204, 809-815.
[Dunn 2009] Dunn, K.M.; Lee, P.K.; Wilson, C.M.; Iida, J.; Wasiluk, K.R.; Hugger, M.; McCarthy, J.B. Inhibition of hyaluronan synthases decreases matrix metalloproteinase-7 (MMP-7) expression and activity (2009), Surgery, 145, 322-329.
[Gomes 2009] Gomes, E.G.; Juca, M.J.; de Menezes, H.L.; Nunes, B.L.; Costa, H.; Lima, F.d.e..O.; Matos, D. Correlation between the immunohistochemical expressions of MMP-1, MMP-7 and VEGF and prognostic factors in colorectal adenocarcinoma (2009), Acta Cir. Bras., 24, 303-310.
[Luukkaa 2010] Luukkaa, H.; Klemi, P.; Hirsimaeki, P.; Vahlberg, T.; Kivisaari, A.; Kaehaeri, V.M.; Grenman, R. Matrix metalloproteinase (MMP)-7 in salivary gland cancer (2010), Acta Oncol., 49, 85-90.
[Wang 2009a] Wang, X.Y.; Demelash, A.; Kim, H.; Jensen-Taubman, S.; Dakir, e.l..H.; Ozbun, L.; Birrer, M.J.; Linnoila, R.I. Matrilysin-1 mediates bronchiolization of alveoli, a potential premalignant change in lung cancer (2009), Am. J. Pathol., 175, 592-604.
[Park 2010] Park, H.I.; Lee, S.; Ullah, A.; Cao, Q.; Sang, Q.X. Effects of detergents on catalytic activity of human endometase/matrilysin 2, a putative cancer biomarker (2010), Anal. Biochem., 396, 262-268.
[Leelawat 2009] Leelawat, K.; Sakchinabut, S.; Narong, S.; Wannaprasert, J. Detection of serum MMP-7 and MMP-9 in cholangiocarcinoma patients: evaluation of diagnostic accuracy (2009), BMC Gastroenterol., 9, 30-38.
[Takai 2009] Takai, T.; Kanaoka, S.; Yoshida, K.; Hamaya, Y.; Ikuma, M.; Miura, N.; Sugimura, H.; Kajimura, M.; Hishida, A. Fecal cyclooxygenase 2 plus matrix metalloproteinase 7 mRNA assays as a marker for colorectal cancer screening (2009), Cancer Epidemiol. Biomarkers Prev., 18, 1888-1893.
[Thiolloy 2009] Thiolloy, S.; Halpern, J.; Holt, G.E.; Schwartz, H.S.; Mundy, G.R.; Matrisian, L.M.; Lynch, C.C. Osteoclast-derived matrix metalloproteinase-7, but not matrix metalloproteinase-9, contributes to tumor-induced osteolysis (2009), Cancer Res., 69, 6747-6755.
[Williams 2010] Williams, H.; Johnson, J.L.; Jackson, C.L.; White, S.J.; George, S.J. MMP-7 mediates cleavage of N-cadherin and promotes smooth muscle cell apoptosis (2010), Cardiovasc. Res., 87, 137-146.
[Shi 2009] Shi, M.D.; Lin, H.H.; Chiang, T.A.; Tsai, L.Y.; Tsai, S.M.; Lee, Y.C.; Chen, J.H. Andrographolide could inhibit human colorectal carcinoma Lovo cells migration and invasion via down-regulation of MMP-7 expression (2009), Chem. Biol. Interact., 180, 344-352.
[Yi 2010] Yi, Y.C.; Chou, P.T.; Chen, L.Y.; Kuo, W.H.; Ho, E.S.; Han, C.P.; Yang, S.F. Matrix metalloproteinase-7 (MMP-7) polymorphism is a risk factor for endometrial cancer susceptibility (2010), Clin. Chem. Lab. Med., 48, 337-344.
[Yeh 2010] Yeh, Y.C.; Sheu, B.S.; Cheng, H.C.; Wang, Y.L.; Yang, H.B.; Wu, J.J. Elevated serum matrix metalloproteinase-3 and -7 in H. pylori-related gastric cancer can be biomarkers correlating with a poor survival (2010), Digest. Dis. Sci., 55, 1649-1657.
[Achyut 2009] Achyut, B.R.; Ghoshal, U.C.; Moorchung, N.; Mittal, B. Transforming growth factor-B1 and matrix metalloproteinase-7 promoter variants induce risk for Helicobacter pylori-associated gastric precancerous lesions (2009), DNA Cell Biol., 28, 295-301.
[Galewska 2010] Galewska, Z.; Romanowicz, L.; Jaworski, S.; Ba?kowski, E. Matrix metalloproteinases, MMP-7 and MMP-26, in plasma and serum of control and preeclamptic umbilical cord blood (2010), Eur. J. Obstet. Gynecol. Reprod. Biol., 150, 152-156.
[Hung 2009] Hung, T.M.; Chang, S.C.; Yu, W.H.; Wang, Y.W.; Huang, C.; Lu, S.C.; Lee, P.H.; Chang, M.F. A novel nonsynonymous variant of matrix metalloproteinase-7 confers risk of liver cirrhosis (2009), Hepatology, 50, 1184-1193.
[Matsuzaki 2010] Matsuzaki, S.; Maleysson, E.; Darcha, C. Analysis of matrix metalloproteinase-7 expression in eutopic and ectopic endometrium samples from patients with different forms of endometriosis (2010), Hum. Reprod., 25, 742-750.
[Szarvas 2010] Szarvas, T.; Becker, M.; Vom Dorp, F.; Meschede, J.; Scherag, A.; Bankfalvi, A.; Reis, H.; Schmid, K.W.; Romics, I.; Ruebben, H.; Erguen, S. Elevated serum matrix metalloproteinase 7 levels predict poor prognosis after radical prostatectomy (2010), Int. J. Cancer, 128, 1486-1492.
[Ra 2009] Ra, H.J.; Harju-Baker, S.; Zhang, F.; Linhardt, R.J.; Wilson, C.L.; Parks, W.C. Control of promatrilysin (MMP7) activation and substrate-specific activity by sulfated glycosaminoglycans (2009), J. Biol. Chem., 284, 27924-27932.
[Wilson 2009] Wilson, C.L.; Schmidt, A.P.; Pirilae, E.; Valore, E.V.; Ferri, N.; Sorsa, T.; Ganz, T.; Parks, W.C. Differential processing of alpha- and beta-defensin precursors by matrix metalloproteinase-7 (MMP-7) (2009), J. Biol. Chem., 284, 8301-8311.
[Kaner 2009] Kaner, R.J.; Santiago, F.; Crystal, R.G. Up-regulation of alveolar macrophage matrix metalloproteinases in HIV1(+) smokers with early emphysema (2009), J. Leukoc. Biol., 86, 913-922.
[Tilakaratne 2009] Tilakaratne, W.M.; Kobayashi, T.; Ida-Yonemochi, H.; Swelam, W.; Yamazaki, M.; Mikami, T.; Alvarado, C.G.; Shahidul, A.M.; Maruyama, S.; Cheng, J.; Saku, T. Matrix metalloproteinase 7 and perlecan in oral epithelial dysplasia and carcinoma in situ: an aid for histopathologic recognition of their cell proliferation centers (2009), J. Oral Pathol. Med., 38, 348-355.
[Zohny 2009] Zohny, S.F.; Fayed, S.T. Clinical utility of circulating matrix metalloproteinase-7 (MMP-7), CC chemokine ligand 18 (CCL18) and CC chemokine ligand 11 (CCL11) as markers for diagnosis of epithelial ovarian cancer (2009), Med. Oncol., 27, 1246-1253.
[Ansell 2009] Ansell, A.; Jerhammar, F.; Ceder, R.; Grafstroem, R.; Grenman, R.; Roberg, K. Matrix metalloproteinase-7 and -13 expression associate to cisplatin resistance in head and neck cancer cell lines (2009), Oral Oncol., 45, 866-871.
[Koskensalo 2010] Koskensalo, S.; Mrena, J.; Wiksten, J.P.; Nordling, S.; Kokkola, A.; Hagstroem, J.; Haglund, C. MMP-7 overexpression is an independent prognostic marker in gastric cancer (2010), Tumour Biol., 31, 149-155.
[Oka 2009] Oka, T.; Yamamoto, H.; Sasaki, S.; Ii, M.; Hizaki, K.; Taniguchi, H.; Adachi, Y.; Imai, K.; Shinomura, Y. Overexpression of beta3/gamma2 chains of laminin-5 and MMP7 in biliary cancer (2009), World J. Gastroenterol., 15, 3865-3873.
[Ohtani 2009] Ohtani, H.; Maeda, N.; Murawaki, Y. Functional polymorphisms in the promoter regions of matrix metalloproteinase-2,-3,-7,-9 and TNF-alpha Genes, and the risk of colorectal neoplasm in Japanese (2009), Yonago Acta Med., 52, 47-56.
[Choi 2012] Choi, S.; Kim, J.Y.; Park, J.H.; Lee, S.T.; Han, I.O.; Oh, E.S. The matrix metalloproteinase-7 regulates the extracellular shedding of syndecan-2 from colon cancer cells (2012), Biochem. Biophys. Res. Commun., 417, 1260-1264.
[Muta 2010] Muta, Y.; Yasui, N.; Matsumiya, Y.; Kubo, M.; Inouye, K. Expression in Escherichia coli, refolding, and purification of the recombinant mature form of human matrix metalloproteinase 7 (MMP-7) (2010), Biosci. Biotechnol. Biochem., 74, 2515-2517.
[Miyake 2011] Miyake, T.; Yasukawa, K.; Inouye, K. Analysis of the mechanism of inhibition of human matrix metalloproteinase 7 (MMP-7) activity by green tea catechins (2011), Biosci. Biotechnol. Biochem., 75, 1564-1569.
[Muta 2011] Muta, Y.; Inouye, K. Tyr219 of human matrix metalloproteinase 7 is not critical for catalytic activity, but is involved in the broad pH-dependence of the activity (2011), J. Biochem., 150, 183-188.
[Yamamoto 2010] Yamamoto, K.; Miyazaki, K.; Higashi, S. Cholesterol sulfate alters substrate preference of matrix metalloproteinase-7 and promotes degradations of pericellular laminin-332 and fibronectin (2010), J. Biol. Chem., 285, 28862-28873.
[Samukange 2014] Samukange, V.; Yasukawa, K.; Inouye, K. Effects of heparin and cholesterol sulfate on the activity and stability of human matrix metalloproteinase 7 (2014), Biosci. Biotechnol. Biochem., 78, 41-48.
[Liu 2013] Liu, Y.; Tan, H.; Yan, H.; Song, X. Design, synthesis and biological evaluation Of 3,9-diazatetraasteranes as novel matrilysin inhibitors (2013), Chem. Biol. Drug Des., 82, 567-578.
[Keles 2014] Keles, D.; Arslan, B.; Terzi, C.; Tekmen, I.; Dursun, E.; Altungoz, O.; Oktay, G. Expression and activity levels of matrix metalloproteinase-7 and in situ localization of caseinolytic activity in colorectal cancer (2014), Clin. Biochem., 47, 1265-1271.
[Yamamoto 2014] Yamamoto, K.; Miyazaki, K.; Higashi, S. Pericellular proteolysis by matrix metalloproteinase-7 is differentially modulated by cholesterol sulfate, sulfatide, and cardiolipin (2014), FEBS J., 281, 3346-3356.
[Huang 2014] Huang, Y.; Yu, H.; Lei, H.; Xie, C.; Zhong, Y. Matrix metalloproteinase 7 is a useful marker for 5-fluorouracil-based adjuvant chemotherapy in stage II and stage III colorectal cancer patients (2014), Med. Oncol., 31, 824.
[Fuksiewicz 2015] Fuksiewicz, M.; Kotowicz, B.; Rutkowski, A.; Kowalska, M. The matrix metalloproteinase-7 and pro-enzyme of metalloproteinase-1 as a potential marker for patients with rectal cancer without distant metastasis (2015), Tumor Biol., 36, 3629-3635.
[Xiao 2016] Xiao, Z.; Chen, C.; Meng, T.; Zhang, W.; Zhou, Q. Resveratrol attenuates renal injury and fibrosis by inhibiting transforming growth factor-beta pathway on matrix metalloproteinase 7 (2016), Exp. Biol. Med. (Maywood), 241, 140-146 .
[Ishikawa 2017] Ishikawa, T.; Kimura, Y.; Hirano, H.; Higashi, S. Matrix metalloproteinase-7 induces homotypic tumor cell aggregation via proteolytic cleavage of the membrane-bound Kunitz-type inhibitor HAI-1 (2017), J. Biol. Chem., 292, 20769-20784 .
[Fu 2019] Fu, H.; Zhou, D.; Zhu, H.; Liao, J.; Lin, L.; Hong, X.; Hou, F.F.; Liu, Y. Matrix metalloproteinase-7 protects against acute kidney injury by priming renal tubules for survival and regeneration (2019), Kidney Int., 95, 1167-1180 .
[Nukuda 2015] Nukuda, A.; Sasaki, C.; Ishihara, S.; Mizutani, T.; Nakamura, K.; Ayabe, T.; Kawabata, K.; Haga, H. Stiff substrates increase YAP-signaling-mediated matrix metalloproteinase-7 expression (2015), Oncogenesis, 4, e165 .
[Garalla 2018] Garalla, H.M.; Lertkowit, N.; Tiszlavicz, L.; Reisz, Z.; Holmberg, C.; Beynon, R.; Simpson, D.; Varga, A.; Kumar, J.D.; Dodd, S.; Pritchard, D.M.; Moore, A.R.; Rosztoczy, A.I.; Wittman, T.; Simpson, A.; Dockray, G.J.; Varro, A. Matrix metalloproteinase (MMP)-7 in Barrett's esophagus and esophageal adenocarcinoma expression, metabolism, and functional significance (2018), Physiol. Rep., 6, e13683 .
[Li 2015] Li, M.; Zhang, Y.; Tian, H.; Zheng, M.; Yang, M.; Fang, H.; Xie, Y.; Jin, J. Nitro-based selective inhibitors against matrix metalloproteinase-7 over matrix metalloproteinase-1 (2015), RSC Adv., 5, 104725-104732 .
[Jang 2019] Jang, B.; Yun, J.H.; Choi, S.; Park, J.; Shin, D.H.; Lee, S.T.; Lee, W.; Oh, E.S. Tyrosine 51 residue of the syndecan-2 extracellular domain is involved in the interaction with and activation of pro-matrix metalloproteinase-7 (2019), Sci. Rep., 9, 10625 .